GA2 (cpd03656) in ModelSEED biochemistry

formula C39H69N2O18R, charge 0, mass 854.0; SMILES *C(=O)N[C@@H](CO[C@@H]1O[C@H](CO)[C@@H](O[C@@H]2O[C@H](CO)[C@H](O[C@@H]3O[C@H](CO)[C@H](O)[C@H](O)[C@H]3NC(C)=O)[C@H](O)[C@H]2O)[C@H](O)[C@H]1O)[C@H](O)/C=C/CCCCCCCCCCCCC

Synonyms: (Gal)1 (GalNAc)1 (Glc)1 (Cer)1; Asialo GM2-re-N-acetylated; CPD-19630; GalNAc-beta1->4Gal-beta1->4Glc-beta1->1'Cer; GalNAc-beta1->4LacCer; Gg3Cer; GgOSe3Cer; N-[(2S,3R,4E)-1-{[2-acetamido-2-deoxy-beta-D-galactopyranosyl-(1->4)-beta-D-galactopyranosyl-(1->4)-beta-D-glucopyranosyl]oxy}-3-hydroxyoctadec-4-en-2-yl]alkanamide

KEGG C06135, G00123; MetaCyc CPD-19630; ChEBI 27731

Formed in:
- UDP-N-acetyl-D-galactosamine + LacCer <=> UDP + H+ + GA2 (rxn02494, EC 2.4.1.92)
- H2O + CPD-19631 <=> Galactose + GA2 (rxn03462, EC 3.2.1.23)
- H2O + GM2 <=> Neu5Ac + GA2 (rxn06752, EC 3.2.1.18)
- H2O + GM2 <=> GA2 + N-Acetyl-alpha-neuraminate (rxn15485, EC 3.2.1.18)
- H2O + GM2 <=> GA2 + N-Acetyl-beta-neuraminate (rxn15486, EC 3.2.1.18)
- H2O + CPD-19631 <=> beta D-Galactose + GA2 (rxn15513, EC 3.2.1.23)
- H2O + CPD-19631 <=> alpha-D-Galactose + GA2 (rxn15514, EC 3.2.1.23)
- Lactosyl-Ceramides + UDP-GalNAc <=> UDP + H+ + GA2 (rxn43808)
- LacCer + UDP-GalNAc <=> UDP + H+ + GA2 (rxn52470)
Consumed in:
- H2O + GA2 <=> N-Acetyl-D-chondrosamine + LacCer (rxn02495, EC 3.2.1.52)
- UDP-galactose + GA2 <=> UDP + H+ + CPD-19631 (rxn03461, EC 2.4.1.62)
- CMP-N-acetylneuraminate + GA2 <=> CMP + H+ + GM2 (rxn06748, EC 2.4.99.9)
- H2O + GA2 <=> LacCer + N-Acetyl-beta-D-galactosamine (rxn15406, EC 3.2.1.52)
- GA2 + UDP-D-galactopyranose <=> UDP + H+ + CPD-19631 (rxn42111, EC 2.4.1.62)
- CMP-N-acetylneuraminate + GA2 <=> CMP + H+ + CPD-1100 (rxn47099)